Transcription factor: ZNF148 (zinc finger protein 148)
Species: Homo sapiens
Database: TRRUST v2
Content: regulatory links found by sentence-based text mining and checked by hand

Activated targets (2):
- GAST (gastrin): PMID 15613302
- MMP3 (matrix metallopeptidase 3): PMID 15003528

Repressed targets (2):
- SOX18 (SRY-box transcription factor 18): PMID 18496767
- VIM (vimentin): PMID 12771217, 17663720, 20230874

Targets, direction not stated (5):
- CXCL5 (C-X-C motif chemokine ligand 5): PMID 11559712
- ADORA2A (adenosine A2a receptor): PMID 20666933
- IRS2 (insulin receptor substrate 2): PMID 19875459
- CDKN2A (cyclin dependent kinase inhibitor 2A): PMID 20230874
- ODC1 (ornithine decarboxylase 1): PMID 10448078
